LI_MYB5_WT-(COL)SEED_UP
Arabidopsis thaliana, PlantGSEA

Up-expressed genes identified in the microarray analysis using myb5 and wildtype (Col) seeds (Table S6 PubmedID:19136646)

Collection: Literature

Genes (49):
- AGP27 (arabinogalactan protein 27)
- AT1G12570 (Glucose-methanol-choline (GMC) oxidoreductase family protein)
- AT1G23590 (OBP32pep protein, putative (Domain of unknown function DUF220))
- AT1G28160 (Integrase-type DNA-binding superfamily protein)
- AT1G47885 (Ribonuclease inhibitor)
- AT1G61667 (serine protease, putative (Protein of unknown function, DUF538))
- AT1G65760 (ascorbic acid mannose pathway regulator (DUF295))
- AT2G14160 (RNA-binding (RRM/RBD/RNP motifs) family protein)
- AT2G15640 (F-box family protein)
- AT2G17590 (Cysteine/Histidine-rich C1 domain family protein)
- AT2G20380 (Galactose oxidase/kelch repeat superfamily protein)
- AT2G27240 (aluminum activated malate transporter family protein)
- AT3G12040 (DNA-3-methyladenine glycosylase (MAG))
- AT3G16880 (F-box and associated interaction domains-containing protein)
- AT3G17190 (uncharacterized protein)
- AT3G19230 (Leucine-rich repeat (LRR) family protein)
- AT3G45220 (Serine protease inhibitor (SERPIN) family protein)
- AT3G46480 (2-oxoglutarate (2OG) and Fe(II)-dependent oxygenase superfamily protein)
- AT3G47100 (uncharacterized protein)
- AT3G56230 (BTB/POZ domain-containing protein)
- AT4G09300 (LisH and RanBPM domains containing protein)
- AT4G23000 (Calcineurin-like metallo-phosphoesterase superfamily protein)
- AT4G28940 (Phosphorylase superfamily protein)
- AT4G38560 (phospholipase-like protein (PEARLI 4) family protein)
- AT5G22990 (C2H2-like zinc finger protein)
- AT5G28780 (PIF1 helicase)
- AT5G44530 (Subtilase family protein)
- AT5G45630 (senescence regulator (Protein of unknown function, DUF584))
- AT5G52720 (Copper transport protein family)
- AT5G54720 (Ankyrin repeat family protein)
- AT5G56460 (Protein kinase superfamily protein)
- AT5G58390 (Peroxidase superfamily protein)
- AT5G63390 (O-fucosyltransferase family protein)
- ATMG00130
- EMB1290 (cysteine-rich receptor-like protein kinase 17)
- ERF2 (ethylene responsive element binding factor 2)
- KCS1 (3-ketoacyl-CoA synthase 1)
- LACS3 (AMP-dependent synthetase and ligase family protein)
- MAF1 (K-box region and MADS-box transcription factor family protein)
- NAXT1 (nitrate excretion transporter1)
- NHX8 (Na+/H+ exchanger 8)
- NRT2:1 (nitrate transporter 2:1)
- NTT (C2H2-type zinc finger family protein)
- PP2-A6 (phloem protein 2-A6)
- RPB5C (RNA polymerase II fifth largest subunit, C)
- rpl22 (ribosomal protein L22)
- UGT71C1 (UDP-glucosyl transferase 71C1)
- UMAMIT47 (nodulin MtN21 /EamA-like transporter family protein)
- XTH7 (xyloglucan endotransglucosylase/hydrolase 7)
